A KEGG ortholog group

## Reactions catalysed
- L-Seryl-tRNA(Sec) + ATP <=> O-Phosphoseryl-tRNA(Sec) + ADP (R08223)

## Pathways
- Selenocompound metabolism (map00450)
- Aminoacyl-tRNA biosynthesis (map00970)

## Functional classification
- Enzymes > 2. Transferases > 2.7  Transferring phosphorus-containing groups > 2.7.1  Phosphotransferases with an alcohol group as acceptor > 2.7.1.164  O-phosphoseryl-tRNASec kinase

Name of this ortholog: O-phosphoseryl-tRNA(Sec) kinase
KEGG ortholog K10837
Symbol: PSTK
EC: 2.7.1.164

## Genes in model organisms
- Homo sapiens (human): PSTK
- Mus musculus (house mouse): Pstk
- Drosophila melanogaster (fruit fly): Pstk
- Caenorhabditis elegans (nematode): pstk-1
- Rattus norvegicus (rat): Pstk
- Danio rerio (zebrafish): pstk

## Cross-references
- COG: COG4088
- GO: 0043915

## References
- Carlson BA et al. Identification and characterization of phosphoseryl-tRNA[Ser]Sec kinase. Proc Natl Acad Sci U S A 101:12848-53 (2004) doi:10.1073/pnas.0402636101
- Kaiser JT et al. Structural and functional investigation of a putative archaeal selenocysteine synthase. Biochemistry 44:13315-27 (2005) doi:10.1021/bi051110r
